1,2-Dihydroxy-6-methylcyclohexa-3,5-dienecarboxylate (cpd04118) in ModelSEED biochemistry

formula C8H9O4, charge -1, mass 169.0; SMILES CC1=CC=CC(O)C1(O)C(=O)[O-]; InChIKey LHEBXDITPBTHSR-UHFFFAOYSA-M

Synonyms: 1,6-dihydroxy-2-methylcyclohexa-2,4-diene-1-carboxylate; 1,6-dihydroxy-2-methylcyclohexa-2,4-dienecarboxylate

KEGG C06731; MetaCyc 12-DIHYDROXY-6-METHYLCYCLOHEXA-35-DIEN; ChEBI 57640

Formed in:
- NADH + O2 + H+ + o-Toluate => NAD + 1,2-Dihydroxy-6-methylcyclohexa-3,5-dienecarboxylate (rxn03728, EC 1.14.12.-)
Consumed in:
- NAD + 1,2-Dihydroxy-6-methylcyclohexa-3,5-dienecarboxylate => NADH + CO2 + 3-Methylcatechol (rxn03625, EC 1.3.1.68)